Organism: Homo sapiens

Regulation collected from pathway and interaction resources:
BIRC6+RPS27A complex activates [this gene product] [SIGNOR; PMID 34199813]
BIRC6+UBA52 complex activates [this gene product] [SIGNOR; PMID 34199813]
BIRC6+UBB complex activates [this gene product] [SIGNOR; PMID 34199813]
BIRC6+UBC complex activates [this gene product] [SIGNOR; PMID 34199813]
RPS27A+UBE2A complex activates [this gene product] [SIGNOR; PMID 34199813]
RPS27A+UBE2B complex activates [this gene product] [SIGNOR; PMID 34199813]
RPS27A+UBE2C complex activates [this gene product] [SIGNOR; PMID 34199813]
RPS27A+UBE2D1 complex activates [this gene product] [SIGNOR; PMID 34199813]
RPS27A+UBE2D2 complex activates [this gene product] [SIGNOR; PMID 34199813]
RPS27A+UBE2D3 complex activates [this gene product] [SIGNOR; PMID 34199813]
RPS27A+UBE2D4 complex activates [this gene product] [SIGNOR; PMID 34199813]
RPS27A+UBE2E1 complex activates [this gene product] [SIGNOR; PMID 34199813]
RPS27A+UBE2E2 complex activates [this gene product] [SIGNOR; PMID 34199813]
RPS27A+UBE2E3 complex activates [this gene product] [SIGNOR; PMID 34199813]
RPS27A+UBE2G1 complex activates [this gene product] [SIGNOR; PMID 34199813]
RPS27A+UBE2G2 complex activates [this gene product] [SIGNOR; PMID 34199813]
RPS27A+UBE2H complex activates [this gene product] [SIGNOR; PMID 34199813]
RPS27A+UBE2I complex activates [this gene product] [SIGNOR; PMID 34199813]
RPS27A+UBE2J1 complex activates [this gene product] [SIGNOR; PMID 34199813]
RPS27A+UBE2J2 complex activates [this gene product] [SIGNOR; PMID 34199813]
RPS27A+UBE2K complex activates [this gene product] [SIGNOR; PMID 34199813]
RPS27A+UBE2L3 complex activates [this gene product] [SIGNOR; PMID 34199813]
RPS27A+UBE2L5 complex activates [this gene product] [SIGNOR; PMID 34199813]
RPS27A+UBE2L6 complex activates [this gene product] [SIGNOR; PMID 34199813]
RPS27A+UBE2M complex activates [this gene product] [SIGNOR; PMID 34199813]
RPS27A+UBE2N complex activates [this gene product] [SIGNOR; PMID 34199813]
RPS27A+UBE2NL complex activates [this gene product] [SIGNOR; PMID 34199813]
RPS27A+UBE2Q1 complex activates [this gene product] [SIGNOR; PMID 34199813]
RPS27A+UBE2Q2 complex activates [this gene product] [SIGNOR; PMID 34199813]
RPS27A+UBE2R2 complex activates [this gene product] [SIGNOR; PMID 34199813]
RPS27A+UBE2S complex activates [this gene product] [SIGNOR; PMID 34199813]
RPS27A+UBE2T complex activates [this gene product] [SIGNOR; PMID 34199813]
RPS27A+UBE2U complex activates [this gene product] [SIGNOR; PMID 34199813]
RPS27A+UBE2V1 complex activates [this gene product] [SIGNOR; PMID 34199813]
RPS27A+UBE2V2 complex activates [this gene product] [SIGNOR; PMID 34199813]
RPS27A+UBE2W complex activates [this gene product] [SIGNOR; PMID 34199813]
RPS27A+UBE2Z complex activates [this gene product] [SIGNOR; PMID 34199813]
UBA52+UBE2A complex activates [this gene product] [SIGNOR; PMID 34199813]
UBA52+UBE2B complex activates [this gene product] [SIGNOR; PMID 34199813]
UBA52+UBE2C complex activates [this gene product] [SIGNOR; PMID 34199813]
UBA52+UBE2D1 complex activates [this gene product] [SIGNOR; PMID 34199813]
UBA52+UBE2D2 complex activates [this gene product] [SIGNOR; PMID 34199813]
UBA52+UBE2D3 complex activates [this gene product] [SIGNOR; PMID 34199813]
UBA52+UBE2D4 complex activates [this gene product] [SIGNOR; PMID 34199813]
UBA52+UBE2E1 complex activates [this gene product] [SIGNOR; PMID 34199813]
UBA52+UBE2E2 complex activates [this gene product] [SIGNOR; PMID 34199813]
UBA52+UBE2E3 complex activates [this gene product] [SIGNOR; PMID 34199813]
UBA52+UBE2G1 complex activates [this gene product] [SIGNOR; PMID 34199813]
UBA52+UBE2G2 complex activates [this gene product] [SIGNOR; PMID 34199813]
UBA52+UBE2H complex activates [this gene product] [SIGNOR; PMID 34199813]
UBA52+UBE2I complex activates [this gene product] [SIGNOR; PMID 34199813]
UBA52+UBE2J1 complex activates [this gene product] [SIGNOR; PMID 34199813]
UBA52+UBE2J2 complex activates [this gene product] [SIGNOR; PMID 34199813]
UBA52+UBE2K complex activates [this gene product] [SIGNOR; PMID 34199813]
UBA52+UBE2L3 complex activates [this gene product] [SIGNOR; PMID 34199813]
UBA52+UBE2L5 complex activates [this gene product] [SIGNOR; PMID 34199813]
UBA52+UBE2L6 complex activates [this gene product] [SIGNOR; PMID 34199813]
UBA52+UBE2M complex activates [this gene product] [SIGNOR; PMID 34199813]
UBA52+UBE2N complex activates [this gene product] [SIGNOR; PMID 34199813]
UBA52+UBE2NL complex activates [this gene product] [SIGNOR; PMID 34199813]
UBA52+UBE2Q1 complex activates [this gene product] [SIGNOR; PMID 34199813]
UBA52+UBE2Q2 complex activates [this gene product] [SIGNOR; PMID 34199813]
UBA52+UBE2R2 complex activates [this gene product] [SIGNOR; PMID 34199813]
UBA52+UBE2S complex activates [this gene product] [SIGNOR; PMID 34199813]
UBA52+UBE2T complex activates [this gene product] [SIGNOR; PMID 34199813]
UBA52+UBE2U complex activates [this gene product] [SIGNOR; PMID 34199813]
UBA52+UBE2V1 complex activates [this gene product] [SIGNOR; PMID 34199813]
UBA52+UBE2V2 complex activates [this gene product] [SIGNOR; PMID 34199813]
UBA52+UBE2W complex activates [this gene product] [SIGNOR; PMID 34199813]
UBA52+UBE2Z complex activates [this gene product] [SIGNOR; PMID 34199813]
UBB+UBE2A complex activates [this gene product] [SIGNOR; PMID 34199813]
UBB+UBE2B complex activates [this gene product] [SIGNOR; PMID 34199813]
UBB+UBE2C complex activates [this gene product] [SIGNOR; PMID 34199813]
UBB+UBE2D1 complex activates [this gene product] [SIGNOR; PMID 34199813]
UBB+UBE2D2 complex activates [this gene product] [SIGNOR; PMID 34199813]
UBB+UBE2D3 complex activates [this gene product] [SIGNOR; PMID 34199813]
UBB+UBE2D4 complex activates [this gene product] [SIGNOR; PMID 34199813]
UBB+UBE2E1 complex activates [this gene product] [SIGNOR; PMID 34199813]
UBB+UBE2E2 complex activates [this gene product] [SIGNOR; PMID 34199813]
UBB+UBE2E3 complex activates [this gene product] [SIGNOR; PMID 34199813]
UBB+UBE2G1 complex activates [this gene product] [SIGNOR; PMID 34199813]
UBB+UBE2G2 complex activates [this gene product] [SIGNOR; PMID 34199813]
UBB+UBE2H complex activates [this gene product] [SIGNOR; PMID 34199813]
UBB+UBE2I complex activates [this gene product] [SIGNOR; PMID 34199813]
UBB+UBE2J1 complex activates [this gene product] [SIGNOR; PMID 34199813]
UBB+UBE2J2 complex activates [this gene product] [SIGNOR; PMID 34199813]
UBB+UBE2K complex activates [this gene product] [SIGNOR; PMID 34199813]
UBB+UBE2L3 complex activates [this gene product] [SIGNOR; PMID 34199813]
UBB+UBE2L5 complex activates [this gene product] [SIGNOR; PMID 34199813]
UBB+UBE2L6 complex activates [this gene product] [SIGNOR; PMID 34199813]
UBB+UBE2M complex activates [this gene product] [SIGNOR; PMID 34199813]
UBB+UBE2N complex activates [this gene product] [SIGNOR; PMID 34199813]
UBB+UBE2NL complex activates [this gene product] [SIGNOR; PMID 34199813]
UBB+UBE2Q1 complex activates [this gene product] [SIGNOR; PMID 34199813]
UBB+UBE2Q2 complex activates [this gene product] [SIGNOR; PMID 34199813]
UBB+UBE2R2 complex activates [this gene product] [SIGNOR; PMID 34199813]
UBB+UBE2S complex activates [this gene product] [SIGNOR; PMID 34199813]
UBB+UBE2T complex activates [this gene product] [SIGNOR; PMID 34199813]
UBB+UBE2U complex activates [this gene product] [SIGNOR; PMID 34199813]
UBB+UBE2V1 complex activates [this gene product] [SIGNOR; PMID 34199813]
UBB+UBE2V2 complex activates [this gene product] [SIGNOR; PMID 34199813]
UBB+UBE2W complex activates [this gene product] [SIGNOR; PMID 34199813]
UBB+UBE2Z complex activates [this gene product] [SIGNOR; PMID 34199813]
UBC+UBE2A complex activates [this gene product] [SIGNOR; PMID 34199813]
UBC+UBE2B complex activates [this gene product] [SIGNOR; PMID 34199813]
UBC+UBE2C complex activates [this gene product] [SIGNOR; PMID 34199813]
UBC+UBE2D1 complex activates [this gene product] [SIGNOR; PMID 34199813]
UBC+UBE2D2 complex activates [this gene product] [SIGNOR; PMID 34199813]
UBC+UBE2D3 complex activates [this gene product] [SIGNOR; PMID 34199813]
UBC+UBE2D4 complex activates [this gene product] [SIGNOR; PMID 34199813]
UBC+UBE2E1 complex activates [this gene product] [SIGNOR; PMID 34199813]
UBC+UBE2E2 complex activates [this gene product] [SIGNOR; PMID 34199813]
UBC+UBE2E3 complex activates [this gene product] [SIGNOR; PMID 34199813]
UBC+UBE2G1 complex activates [this gene product] [SIGNOR; PMID 34199813]
UBC+UBE2G2 complex activates [this gene product] [SIGNOR; PMID 34199813]
UBC+UBE2H complex activates [this gene product] [SIGNOR; PMID 34199813]
UBC+UBE2I complex activates [this gene product] [SIGNOR; PMID 34199813]
UBC+UBE2J1 complex activates [this gene product] [SIGNOR; PMID 34199813]
UBC+UBE2J2 complex activates [this gene product] [SIGNOR; PMID 34199813]
UBC+UBE2K complex activates [this gene product] [SIGNOR; PMID 34199813]
UBC+UBE2L3 complex activates [this gene product] [SIGNOR; PMID 34199813]
UBC+UBE2L5 complex activates [this gene product] [SIGNOR; PMID 34199813]
UBC+UBE2L6 complex activates [this gene product] [SIGNOR; PMID 34199813]
UBC+UBE2M complex activates [this gene product] [SIGNOR; PMID 34199813]
UBC+UBE2N complex activates [this gene product] [SIGNOR; PMID 34199813]
UBC+UBE2NL complex activates [this gene product] [SIGNOR; PMID 34199813]
UBC+UBE2Q1 complex activates [this gene product] [SIGNOR; PMID 34199813]
UBC+UBE2Q2 complex activates [this gene product] [SIGNOR; PMID 34199813]
UBC+UBE2R2 complex activates [this gene product] [SIGNOR; PMID 34199813]
UBC+UBE2S complex activates [this gene product] [SIGNOR; PMID 34199813]
UBC+UBE2T complex activates [this gene product] [SIGNOR; PMID 34199813]
UBC+UBE2U complex activates [this gene product] [SIGNOR; PMID 34199813]
UBC+UBE2V1 complex activates [this gene product] [SIGNOR; PMID 34199813]
UBC+UBE2V2 complex activates [this gene product] [SIGNOR; PMID 34199813]
UBC+UBE2W complex activates [this gene product] [SIGNOR; PMID 34199813]
UBC+UBE2Z complex activates [this gene product] [SIGNOR; PMID 34199813]
E2F4 (Transcription factor E2F4) regulates transcription of [this gene product] [HTRIdb; PMID 17531812]

Intercellular roles and location: intracellular

Target: RFPL1
Identifier: O75677
Protein name: Ret finger protein-like 1